Relations of Homo sapiens MRGBP in Comparative Toxicogenomics Database, through Pathway Commons

MRGBP is affected by FR900359 [PMID 37730182]; Lactic Acid [PMID 30851411]; benzo[a]pyrene [PMID 27901495]; benzo[a]pyrene diol epoxide I [PMID 20382639]; bisphenol A [PMID 25181051, 29275510]; caffeine [PMID 35688186]; cyclosporin A [PMID 20106945]; doxorubicin [PMID 29803840]; folic acid [PMID 21867686]; ivermectin [PMID 32959892]; valproic acid [PMID 29154799].